CGRP: A New Endogenous Cell Stemness Maintenance Molecule
CGRP: A New Endogenous Cell Stemness Maintenance Molecule. Xiaoting Lv, et al. Oxid Med Cell Longev. 2022;2022:4107433. PMC8817839, F2

CGRP secreted by TRPV1 neurons in the stem cell niches promotes the proliferation and differentiation of AT II cells. Stem cell niches are specialized microenvironment composed of different types of cells, extracellular matrix proteins, and growth factors. Promoter DNA methylation regulates CGRP expression. CGRP secreted by TRPV1 neurons in the stem cell niches takes effect on lung pluripotent stem cells to induce the proliferation and differentiation of AT II cells through downstream pathways, such as Sonic hedgehog signaling pathway and Wnt signaling pathway.

Candidate Homo sapiens genes, from OCR of the figure and alias matching: SHH, TRPV1, AQP5
Candidate Mus musculus genes, from OCR of the figure and alias matching: Shh, Trpv1, Aqp5
